Organism: Homo sapiens

Regulation collected from pathway and interaction resources:
- SRC (Proto-oncogene tyrosine-protein kinase Src) acts on [this gene product] [BEL-Large-Corpus, HPRD, PhosphoPoint, PhosphoSite, SIGNOR, iPTMnet, phosphoELM; PMID 6304688, 6333425, 15212693]
- ATM (Serine-protein kinase ATM) acts on [this gene product] [SPIKE; PMID 17525332]
- ERBB2 (Receptor tyrosine-protein kinase erbB-2) acts on [this gene product] [HINT, HPRD, PhosphoPoint, Ramilowski2015; PMID 10593938]
- PRKACA (cAMP-dependent protein kinase catalytic subunit alpha) acts on [this gene product] [HPRD, PhosphoSite, phosphoELM; PMID 6333425]
- PRKAR1A (cAMP-dependent protein kinase type I-alpha regulatory subunit) acts on [this gene product] [HPRD, PhosphoSite, iPTMnet, phosphoELM; PMID 6333425]
- PRKCA (Protein kinase C alpha type) acts on [this gene product] [HPRD, HPRD-phos, PhosphoPoint, PhosphoSite, SIGNOR, iPTMnet, phosphoELM; PMID 2941417]
- Signalling regulators without a cited paper, each inhibits [this gene product]: CD28, CD80, CD86, JUN [Wang]
- Signalling regulators without a cited paper, each activates [this gene product]: IFNG, PHGDH [Wang]
- Signalling regulators without a cited paper, each acts on [this gene product]: KLRD1 [Ramilowski2015]; PRKCB, PRKCD, PRKCE, PRKCG, PRKX, PRKY [HPRD, PhosphoSite, phosphoELM]
- MYCN (N-myc proto-oncogene protein) represses transcription of [this gene product] [GEREDB, TRRUST, DoRothEA confidence D; PMID 1991301, 8428579, 8895520]
- RELA (Transcription factor p65) induces transcription of [this gene product] [ExTRI, TRRUST, DoRothEA confidence D; PMID 10845913, 12574356, 19428110]
- CIITA (MHC class II transactivator) induces transcription of [this gene product] [SIGNOR, TRRUST; PMID 10329350]
- HIVEP2 (Transcription factor HIVEP2) induces transcription of [this gene product] [TRRUST, DoRothEA confidence D; PMID 1409593]
- IRF1 (Interferon regulatory factor 1) induces transcription of [this gene product] [ARACNe-GTEx, ExTRI, HOCOMOCO, JASPAR, TRRUST, DoRothEA confidence A; PMID 19428110]
- MYC (Myc proto-oncogene protein) induces transcription of [this gene product] [SIGNOR, TRRUST, DoRothEA confidence D; PMID 8206526]
- YY1 (Transcriptional repressor protein YY1) induces transcription of [this gene product] [ExTRI, GEREDB, NTNU.Curated; PMID 11132148]
- Small molecules without a cited paper, each acts on [this gene product]: 208908 [CancerDrugsDB]
- Phosphorylation at Ser336 by PRKAR1A [HPRD; PMID 6333425]
- Phosphorylation at Ser337 by PRKAR1A [HPRD; PMID 6333425]; PRKACA [PhosphoSite]
- Phosphorylation at Ser343 by PRKAR1A [HPRD; PMID 6333425]; PRKACA [PhosphoSite]
- Phosphorylation at Tyr344 by SRC [BEL-Large-Corpus, HPRD, PhosphoSite, SIGNOR, phosphoELM; PMID 15212693, 6304688, 6333425]
- Phosphorylation at Ser359 by PRKCA [HPRD, SIGNOR; PMID 2941417]
- Binding partners, no direction known: B2M [HINT, HPRD, IntAct, Lit-BM-17, SPIKE, Wang; PMID 10435578, 10540345, 10593938, 10601290, 10843695, 10878370, 11287414, 11391001, 11502003, 11544315, 11584024, 12097420, 12796775, 12897781, 1448153, 14563323, 15004033, 15128805, 15537658, 15583017, 15814707, 15837811, 16041067, 16089503, 16197958, 16323248, 16388312, 16600963, 16702212, 16962135, 17142892, 17644531, 17719062, 17825839, 18275829, 18836451, 19177349, 19196958, 19234124, 19307587, 19342659, 19412183, 19542454, 19605354, 19655750, 19655751, 19698083, 19955560, 20053942, 20064447, 2038058, 20619457, 20806940, 20831383, 20844028, 21124993, 21282516, 21538979, 21543847, 21645925, 21795600, 21937447, 21943705, 22019736, 22160697, 22245737, 22952231, 23015716, 23042604, 23255554, 23566939, 23678186, 23698002, 24018270, 24163410, 24192765, 24196962, 24338476, 24395804, 24550293, 24550723, 24886641, 25311806, 25348595, 25392532, 25471691, 25505266, 2594067, 26429912, 26688548, 26758806, 26824387, 26917722, 27036003, 27183386, 27183389, 27238970, 27239036, 27385781, 27645996, 27649529, 27738054, 27903649, 28179428, 28250417, 28572406, 28615212, 28698575, 28903331, 28931605, 28945243, 28975614, 29107940, 29209312, 29441070, 29950410, 30087171, 30365927, 30617019, 30792391, 30930889, 31091334, 31324691, 31396224, 31555277, 31690625, 31723204, 31765434, 31803176, 31811120, 32102902, 32161266, 32310221, 32518267, 32532817, 32645549, 32807968, 32913893, 33074657, 33441440, 33468649, 33521593, 33649166, 34006841, 34280257, 34321228, 34384783, 34506741, 34685626, 34732890, 34857854, 35013235, 35124005, 35186375, 35255101, 35379743, 35484264, 35547730, 35667438, 35840635, 35851311, 35931021, 35948544, 35985289, 36130828, 36275878, 36302758, 36381658, 36593402, 36761745, 36806685, 37100770, 37490916, 37604828, 37661929, 37872153, 38039376, 38113889, 38377192, 38684865, 38742159, 3878413, 7694806, 7862664, 7935798, 8805302, 8906788, 8945469, 8955188, 9177355, 9586631, 9741848, 9892618, 93026, 26439010, 16189514]; BCAP31 [BioGRID, HPRD, Lit-BM-17; PMID 17056546, 11163199, 19342655]; CANX [HINT, HPRD; PMID 29568061, 35271311, 17467700]; DERL1 [BioGRID, HPRD; PMID 15215855, 21245296]; [this gene product] [HINT, HPRD; PMID 10843695, 11391001, 14563323, 15128805, 15537658, 15814707, 16323248, 16388312, 16962135, 17353931, 17719062, 17825839, 19307587, 19412183, 19655750, 19655751, 19955560, 20053942, 20064447, 20619457, 20806940, 20831383, 21282516, 21538979, 21645925, 21937447, 22160697, 22245737, 22952231, 23015716, 23042604, 23678186, 23698002, 24192765, 24338476, 24395804, 25348595, 26429912, 26917722, 27183389, 27239036, 27385781, 27903649, 28250417, 28945243, 28975614, 29209312, 30087171, 30365927, 30930889, 31555277, 31765434, 32102902, 32161266, 32518267, 32645549, 33074657, 33649166, 34006841, 34321228, 34384783, 34506741, 35013235, 35255101, 35379743, 35547730, 35840635, 35931021, 36302758, 36381658, 37490916, 37661929, 37872153, 38039376, 38113889, 38684865, 38742159, 7694806, 12853576, 8617928, 8760804, 9531263]; HLA-B [HINT, IntAct, SPIKE; PMID 17353931, 33961781, 17145710]; HLA-C [HINT, IntAct, SPIKE; PMID 17353931, 33961781, 17145710]; HLA-G [HINT, IntAct, SPIKE; PMID 17353931, 33961781, 17145710]; MAGEA1 [HINT, HPRD; PMID 15537658, 19177349, 8647853]; MAGEA4 [BioGRID, HINT, HPRD, SPIKE; PMID 11502003, 21815906, 32532817, 37100770, 16189514]; PDIA3 [HINT, HPRD, SPIKE; PMID 17467700, 35948544, 9545232, 16189514]; TAPBP [HINT, HPRD, IntAct, KEGG, Lit-BM-17, Wang; PMID 24163410, 29107940, 35948544, 8769474, 26439010]; TAPBPL [HINT, IntAct, Lit-BM-17; PMID 24163410, 26439010, 34591642]

Intercellular roles and location: adhesion, cell adhesion, cell surface, cell surface ligand, extracellular, intracellular, ligand, plasma membrane, plasma membrane transmembrane, transmembrane, transmembrane predicted

Target: HLA-A
Identifier: P04439
Protein name: HLA class I histocompatibility antigen, A alpha chain